Artemisinin Inhibits the Migration and Invasion in Uveal Melanoma via Inhibition of the PI3K/AKT/mTOR Signaling Pathway
Artemisinin Inhibits the Migration and Invasion in Uveal Melanoma via Inhibition of the PI3K/AKT/mTOR Signaling Pathway. Mohd Farhan, et al. Oxid Med Cell Longev. 2021;2021:9911537. PMC8684509, F12

Possible mechanism involved in the anticancer effect of artemisinin.
